Acetohexamide
Cricetinae, Comparative Toxicogenomics Database, MeSH D000092

Acetohexamide results in increased expression of mRNA:
- DDIT3 (PMID 12730611)
